Organism: Homo sapiens
Source: CORUM
Cell line: Sf9 cells
Purification: coimmunoprecipitation
Reference: PMID 25733868

Subunits (3):
- GNG10 (G protein subunit gamma 10): Guanine nucleotide-binding protein G(I)/G(S)/G(O) subunit gamma-10
- GNB2 (G protein subunit beta 2): Guanine nucleotide-binding protein G(I)/G(S)/G(T) subunit beta-2
- GNAI1 (G protein subunit alpha i1): Guanine nucleotide-binding protein G(i) subunit alpha-1

Complex: Heterotrimeric G protein complex (GNAI1, GNB2, GNG10)
Synonyms: GNAI1-GNB2-GNG10 complex; G protein alpha-beta-gamma trimer; G-protein alphai1-beta2-gamma10 complex
Functions: heterotrimeric G-protein complex; signal transduction; regulation of G protein-coupled receptor signaling pathway
